Automatic matches of the figure's words to Homo sapiens gene names (unchecked): NRARP, ADAM10, RACGAP1

Caption: . Adopted from Lobry et al. 2014. Mammal Notch canonical activation pathway. Cognate interaction between Notch receptors and Notch ligands (Jagged/Delta) triggers 2 consecutive proteolytic cleavages by the ADAM10 metalloprotease and the γ-secretase complex. This generates ICN, the signaling portion of the receptor, which enters the nucleus and displaces corepressors (SMRT and CtBP1) and recruits the coactivator MAML1 and the acetyltransferase p300. ICN activating complex is short-lived, and ICN gets phosphorylated on its PEST domain and subsequently ubiquitinated by Fbw7 and targeted for degradation by the proteasome. ADP: Adenosine diphosphate; ATP: adenosine triphosphate.
Paper: Admixture Mapping Links RACGAP1 Regulation to Prostate Cancer in African Americans. BRADFORD D. WILSON, et al. Cancer Genomics Proteomics. 2018 May-Jun;15(3):185-191. PMC5971010, Figure 1
Pathway figure: Admixture Mapping Links RACGAP1 Regulation to Prostate Cancer in African Americans
